phosphatidylethanolamine (18:1(9Z)/18:4(5Z,9Z,12Z,15Z)) (cpd30479) in ModelSEED biochemistry

Formed in:
- H2O [inside] + ATP [inside] + phosphatidylethanolamine (18:1(9Z)/18:4(5Z,9Z,12Z,15Z)) [inside] => ADP [inside] + Phosphate [inside] + H+ [inside] + phosphatidylethanolamine (18:1(9Z)/18:4(5Z,9Z,12Z,15Z)) [outside] (rxn34440)
- 2 NADH + O2 + 2 H+ + phosphatidylethanolamine (18:1(9Z)/18:3(5Z,9Z,12Z)) <=> 2 H2O + 2 NAD + phosphatidylethanolamine (18:1(9Z)/18:4(5Z,9Z,12Z,15Z)) (rxn35019)
- 1-Acyl-sn-glycero-3-phosphoethanolamine (18:1(9Z)) + coniferonyl-coa <=> CoA + phosphatidylethanolamine (18:1(9Z)/18:4(5Z,9Z,12Z,15Z)) (rxn35153)
Consumed in:
- H2O + phosphatidylethanolamine (18:1(9Z)/18:4(5Z,9Z,12Z,15Z)) <=> 1-Acyl-sn-glycero-3-phosphoethanolamine (18:1(9Z)) + coniferonic acid (18:4(5Z,9Z,12Z,15Z)) (rxn35194)
- H2O + phosphatidylethanolamine (18:1(9Z)/18:4(5Z,9Z,12Z,15Z)) <=> H+ + Aminoethanol + 1-(9Z)-octadecenoyl,2-(5Z,9Z,12Z,15Z)-octadecatetraenoyl-sn-glycerol 3-phosphate (rxn35207)